Organism: Homo sapiens

Complexes listed under this subunit:
- [this subunit] x4 [PDB; PDB:2gwo, PDB:2pq5]

Subunit: DUSP13B